N(7)-methylguanine-tRNA biosynthesis in Mycoplasma capricolum subsp. capricolum (strain California kid / ATCC 27343 / NCTC 10154)

Class: tRNA modification

Member: tRNA (guanine-N(7)-)-methyltransferase, gene trmB (MCAP_0761), UniProt Q2SRA2, EC 2.1.1.33
  guanosine(46) in tRNA + S-adenosyl-L-methionine = N(7)-methylguanosine(46) in tRNA + S-adenosyl-L-homocysteine [RHEA:42708]
  Evidence for the pathway: by sequence model
